all-trans-octaprenyl-diphosphate synthase
Rhea reaction RHEA:27798

Enzyme classification: EC 2.5.1.90, all-trans-octaprenyl-diphosphate synthase
Equation: 5 isopentenyl diphosphate + (2E,6E)-farnesyl diphosphate = all-trans-octaprenyl diphosphate + 5 diphosphate
Participants:
- 5 x isopentenyl diphosphate [isopentenyl diphosphate(3−)]: CHEBI:128769; formula C5H9O7P2, charge -3; SMILES C=C(C)CCOP(=O)([O-])OP(=O)([O-])[O-]
- (2E,6E)-farnesyl diphosphate [2-trans,6-trans-farnesyl diphosphate(3−)]: CHEBI:175763; formula C15H25O7P2, charge -3; SMILES CC(C)=CCC/C(C)=C/CC/C(C)=C/COP(=O)([O-])OP(=O)([O-])[O-]
- all-trans-octaprenyl diphosphate [all-trans-octaprenyl diphosphate(3−)]: CHEBI:57711; formula C40H65O7P2, charge -3; SMILES CC(C)=CCC/C(C)=C/CC/C(C)=C/CC/C(C)=C/CC/C(C)=C/CC/C(C)=C/CC/C(C)=C/CC/C(C)=C/COP(=O)([O-])OP(=O)([O-])[O-]
- 5 x diphosphate [diphosphate(3−)]: CHEBI:33019; formula HO7P2, charge -3; SMILES O=P([O-])([O-])OP(=O)([O-])O
Reaction SMILES (left to right): C=C(C)CCOP(=O)([O-])OP(=O)([O-])[O-].C=C(C)CCOP(=O)([O-])OP(=O)([O-])[O-].C=C(C)CCOP(=O)([O-])OP(=O)([O-])[O-].C=C(C)CCOP(=O)([O-])OP(=O)([O-])[O-].C=C(C)CCOP(=O)([O-])OP(=O)([O-])[O-].CC(C)=CCC/C(C)=C/CC/C(C)=C/COP(=O)([O-])OP(=O)([O-])[O-]>>CC(C)=CCC/C(C)=C/CC/C(C)=C/CC/C(C)=C/CC/C(C)=C/CC/C(C)=C/CC/C(C)=C/CC/C(C)=C/COP(=O)([O-])OP(=O)([O-])[O-].O=P([O-])([O-])OP(=O)([O-])O.O=P([O-])([O-])OP(=O)([O-])O.O=P([O-])([O-])OP(=O)([O-])O.O=P([O-])([O-])OP(=O)([O-])O.O=P([O-])([O-])OP(=O)([O-])O
Status: approved, chemically balanced.
Gene Ontology function: GO:0106350 all-trans-octaprenyl-diphosphate synthase activity
Cross-references: EcoCyc RXN-8992; MetaCyc RXN-8992; KEGG R09248

Enzymes curated in Swiss-Prot (3 proteins, 3 organisms):
- Escherichia coli (strain K12): ispB, Octaprenyl diphosphate synthase (P0AD57; experimental; PMID:8037730)
- Haemophilus influenzae (strain ATCC 51907 / DSM 11121 / KW20 / Rd): ispB, Octaprenyl diphosphate synthase (P44916)
- Shigella flexneri: ispB, Octaprenyl diphosphate synthase (P0AD58)

Literature: PMID:3519603, PMID:8037730
